Hydrazines
Homo sapiens, Comparative Toxicogenomics Database, MeSH D006834

Hydrazines analog results in decreased activity of protein:
- OGG1 (PMID 26218629)

Interactions in context:
- Hydrazines binds to and results in decreased activity of ADCYAP1R1 protein (PMID 25069645)

Effects on cell and tissue processes:
- Hydrazines analog results in decreased cell population proliferation, in HeLa Cells (PMID 25993309)
- Hydrazines analog results in decreased cell population proliferation, in Ovary, Cell Line, Tumor (PMID 25993309)
- Hydrazines analog results in decreased cell population proliferation, in MCF-7 Cells (PMID 25993309)
- Hydrazines analog results in decreased cell population proliferation, in Epidermis, Cell Line, Tumor (PMID 25993309)
